Prenol-45n teichoic acid-glucose substituted (cpd15662) in ModelSEED biochemistry

formula C476H836N2O467P47, charge -47, mass 15505.0

Synonyms: 45(Glucosyl-phosphoglyceryl)-N-Acetyl-beta-D-mannosaminyl-1,4-N-acetyl-D-glucosaminyldiphosphoundecaprenol

BiGG prenoN_ated

Formed in:
- 45 UDP-glucose + Prenol-45n teichoic acid <=> 45 UDP + 45 H+ + Prenol-45n teichoic acid-glucose substituted (rxn10193, EC 2.4.1.52)
Consumed in:
- Prenol-45n teichoic acid-glucose substituted + Peptidoglycan polymer (n-1 subunits) <=> H+ + Undecaprenylphosphate + glycerol teichoic acid (n=45), linked, glucose substituted (rxn10195, EC 3.6.3.40)